MNXR120924: 3-vinylbacteriochlorophyllide d 3(1)-hydratase

Reaction: a 3-vinyl chlorophyllide d + H2O = a 3-(1-hydroxyethyl) chlorophyllide d
Mass and charge balanced.
Compounds:
- a 3-vinyl chlorophyllide d (MNXM166753; metacycM:3-vinyl-bacteriochlorophyllide-d), C33H27MgN4O3*3, charge -2, SMILES [*]CC1=C2C(=O)[CH-]C3=C2N2C1=CC1=N4C(=CC5=C(C=C)C(C)=C6C=C7[C@@H](C)[C@H](CCC(=O)[O-])C3=N7~[Mg]2~4N65)C(C)=C1CC([*])[*]
- H2O (WATER; mnx:WATER), H2O, charge 0, SMILES [H]O[H]
- a 3-(1-hydroxyethyl) chlorophyllide d (MNXM740731; metacycM:CPD-18866), C33H29MgN4O4*3, charge -2, SMILES [*]CC1=C2C(=O)[CH-]C3=C2N2C1=CC1=N4C(=CC5=C(C(C)O)C(C)=C6C=C7[C@@H](C)[C@H](CCC(=O)[O-])C3=N7~[Mg]2~4N65)C(C)=C1CC([*])[*]
EC numbers: 4.2.1.169 (3-vinylbacteriochlorophyllide d 3(1)-hydratase)

The same reaction in each source database:
- MetaCyc RXN-17450: a 3-(1-hydroxyethyl) chlorophyllide d <= a 3-vinyl chlorophyllide d + H2O
